Caption: The two-signal model of T-cell activation. The first signal is a processed antigen presented by the MHC molecule of an APC to TCR of a T cells. This triggers TCR signaling, which is modulated by the antigen-independent co-stimulatory or co-inhibitory signals delivered by APCs. The T cell molecules CD28, PD-1, and CTLA-4 bind to B7-1/B7-2, PD-L1/PD-L2 and B7-1/B7-2, respectively. CD28, when engaged with its ligands, induces cell cycle progression, interleukin-2 production and clonal expansion. In contrast, PD-1 and CTLA-4 induces T cell tolerance when engaged with their respective ligands.APC, antigen-presenting cells; CTLA-4, cytotoxic T-lymphocyte-associated protein 4; MHC, major histocompatibility complex; TCR, T cell receptor; PD-1, programmed death 1; PD-L1/2, programmed death-ligand 1 or 2, +, activation of the pathway; −, inhibition of the pathway.
Paper: Targeting the Programmed Death-1 Pathway in Lymphoid Neoplasms. Chi Young Ok, et al. Cancer Treat Rev. ;54:99-109. PMC5815314, Figure 1
Pathway figure: Two-signal model of T-cell activation
